Curated chemical-gene interactions, Comparative Toxicogenomics Database
Organism: Homo sapiens

The compound results in decreased activity of protein:
- CYP19A1 (PMID 17910019)

Interactions in context:
- the compound inhibits the reaction [Lipopolysaccharides results in increased expression of ICAM1 protein] (PMID 12615669)
- the compound inhibits the reaction [Tetradecanoylphorbol Acetate results in increased expression of MMP9 mRNA] (PMID 22595400)
- the compound inhibits the reaction [Tetradecanoylphorbol Acetate results in increased secretion of MMP9 protein] (PMID 22595400)
- the compound inhibits the reaction [Tetradecanoylphorbol Acetate results in increased expression of PTGS2 mRNA] (PMID 22595400)
- the compound inhibits the reaction [[Tetradecanoylphorbol Acetate results in increased expression of PTGS2 protein] which results in increased chemical synthesis of Dinoprostone] (PMID 22595400)
- the compound inhibits the reaction [Tetradecanoylphorbol Acetate results in increased localization of and results in increased activity of RELA protein] (PMID 22595400)
- the compound inhibits the reaction [Lipopolysaccharides results in increased expression of SELE protein] (PMID 12615669)
- the compound inhibits the reaction [TNF protein results in increased expression of VCAM1 protein] (PMID 12615669)
- the compound inhibits the reaction [Lipopolysaccharides results in increased expression of VCAM1 mRNA] (PMID 12615669)
- the compound inhibits the reaction [Lipopolysaccharides results in increased expression of VCAM1 protein] (PMID 12615669)
- the compound inhibits the reaction [Tetradecanoylphorbol Acetate results in increased expression of VCAM1 protein] (PMID 12615669)

Compound: oleuropein (MeSH C002769)
